Coupling the engineered SAM synthesis pathway and the TCA cycle
Metabolic engineering of Bacillus amyloliquefaciens for enhanced production of S-adenosylmethionine by coupling of an engineered S-adenosylmethionine pathway and the tricarboxylic acid cycle. Liying Ruan, et al. Biotechnol Biofuels. 2019;12:211. PMC6732833, Fig. 1

Metabolic engineering strategies for coupling the engineered SAM synthesis pathway and the TCA cycle in Bacillus amyloliquefaciens. Genes are as follows: aspartokinase (encoded by lysC), bifunctional aspartokinase/homoserine dehydrogenase (thrA or metL), aspartate-semialdehyde dehydrogenase (asd), homoserine dehydrogenase (hom), homoserine O-succinyltransferase (metA), cystathionine-γ-synthase (metI, metB or YML082W), cystathionine-β-lyase (metC), cystathionine-β-synthase (mccA), methionine synthase (metE), SAM synthetase (metK or SAM2), succinyl-CoA synthetase (sucCD)

Possible Homo sapiens genes, matched automatically to the figure's text: THRA, METTL2B
